A KEGG ortholog group

The ortholog described above: serine protease Hayan
KEGG ortholog K20677
Symbol: HAYAN
EC: 3.4.21.-

[Genes in model organisms]
  Drosophila melanogaster (fruit fly): Hayan
